6,2'-dimethoxy-4',5'-methylenedioxyisoflavone (cpd25788) in ModelSEED biochemistry

formula C18H13O7, charge -1, mass 342.0; SMILES COc1cc2c(=O)c(-c3cc4c(cc3OC)OCO4)coc2cc1[O-]; InChIKey GYUPEJCNVAKZSU-UHFFFAOYSA-M

Synonyms: 6-methoxy-3-(6-methoxy-1,3-benzodioxol-5-yl)-4-oxo-4H-chromen-7-olate; dalpatein

MetaCyc CPD-9710; ChEBI 83856

Formed in:
- H2O + dalpatein 7-O-beta-D-apiofuranosyl-(1->6)-beta-D-glucopyranoside <=> H+ + beta-D-apiofuranosyl-(1->6)-D-glucose + 6,2'-dimethoxy-4',5'-methylenedioxyisoflavone (rxn25407, EC 3.2.1.-)
- H2O + dalpatein beta-D-apiofuranosyl-(1->6)-beta-D-glucopyranoside <=> H+ + 6,2'-dimethoxy-4',5'-methylenedioxyisoflavone + beta-D-apiofuranosyl-(1->6)-D-glucopyranose (rxn51821)